Organism: Escherichia coli K-12 MG1655
Source: RegulonDB 14.5
Location: 4362733-4365042, reverse strand
Promoter sequences: the transcription start is the capital letter

Genes in order:
1. dsbD (b4136): thiol-disulfide exchange protein DsbD
2. dicD (b4135): DNA-binding transcriptional regulator DicD

Transcription units:
- dsbD, dicD. Weak evidence.
- dicD, from promoter yjdCp, start -22 from dicD, sequence ggatgctgaaaccttcagcgcacatttgcgcgatcgccaaccgtgaacgacacttgcagtGggaaagacggaggaaaatag. Weak evidence.

Operon: dsbD-yjdC
